# (Gal)2 (LFuc)1 (Man)3 (Ino-P)1
KEGG glycan G11306

Properties
* Mass: 956.9 (Ino-P)
* Composition: (Gal)2 (LFuc)1 (Man)3 (Ino-P)1

Cross-references
* GlyTouCan: G02343XN
* JCGGDB: JCGG-STR015486

References
* Jennemann R et al. Glycoinositolphosphosphingolipids (basidiolipids) of higher mushrooms. Eur J Biochem 268:1190-205 (2001) PMID:11231270
